Type: protein
Organism: Homo sapiens

Curated causal relations that act on it:
ATF4 (Cyclic AMP-dependent transcription factor ATF-4) increases the expression of [this protein] by transcriptional regulation.
  Evidence (PMID 33384352; Homo sapiens): QRICH1 promotes the expression of translation-related genes. our combined ChIP-seq and RNA-seq analyses identified that QRICH1 and ATF4 were enriched at the promoters of these specific tRNA synthetases, and that ER stress positively regulated their transcription (Fig. 4I). Together, these findings suggest that QRICH1 and ATF4 modulate tRNA metabolic processes to promote secreted protein synthesis during ER stress.

QRICH1 (Transcriptional regulator QRICH1) increases the expression of [this protein] by transcriptional regulation.
  Evidence (PMID 33384352; Homo sapiens): QRICH1 promotes the expression of translation-related genes. our combined ChIP-seq and RNA-seq analyses identified that QRICH1 and ATF4 were enriched at the promoters of these specific tRNA synthetases, and that ER stress positively regulated their transcription (Fig. 4I). Together, these findings suggest that QRICH1 and ATF4 modulate tRNA metabolic processes to promote secreted protein synthesis during ER stress.

Regulated entity: IARS1
Identifier: P41252
Protein name: Isoleucine--tRNA ligase, cytoplasmic